((3-methoxythiophen-2-yl)methyl)((2-(9-(pyridin-2-yl)-6-oxaspiro(4.5)decan-9-yl)ethyl))amine
Homo sapiens, Comparative Toxicogenomics Database, MeSH C586842

((3-methoxythiophen-2-yl)methyl)((2-(9-(pyridin-2-yl)-6-oxaspiro(4.5)decan-9-yl)ethyl))amine binds to protein:
- OPRM1 (PMID 23300227)

Interactions in context:
- ((3-methoxythiophen-2-yl)methyl)((2-(9-(pyridin-2-yl)-6-oxaspiro(4.5)decan-9-yl)ethyl))amine inhibits the reaction [[OPRM1 protein co-treated with Enkephalin, Ala(2)-MePhe(4)-Gly(5)-] results in increased activity of ARRB2 protein] (PMID 23300227)
- CYP2D6 protein affects the susceptibility to ((3-methoxythiophen-2-yl)methyl)((2-(9-(pyridin-2-yl)-6-oxaspiro(4.5)decan-9-yl)ethyl))amine (PMID 24122908)

Effects on cell and tissue processes:
- Naloxone inhibits the reaction [[OPRM1 protein co-treated with ((3-methoxythiophen-2-yl)methyl)((2-(9-(pyridin-2-yl)-6-oxaspiro(4.5)decan-9-yl)ethyl))amine] results in increased cAMP biosynthetic process], in HEK293 Cells (PMID 23300227)
- [OPRM1 protein co-treated with ((3-methoxythiophen-2-yl)methyl)((2-(9-(pyridin-2-yl)-6-oxaspiro(4.5)decan-9-yl)ethyl))amine] results in increased cAMP biosynthetic process, in HEK293 Cells (PMID 23300227)
